Pathway figure: Transposable Elements: Major Players in Shaping Genomic and Evolutionary Patterns
Paper: Transposable Elements: Major Players in Shaping Genomic and Evolutionary Patterns. Nunzia Colonna Romano, et al. Cells. 2022 Mar;11(6):1048. PMC8947103, F3
Automatic matches of the figure's words to Drosophila melanogaster gene names (unchecked): aub, AGO3, te, piwi, Me, ago, Tes
Automatic matches of the figure's words to Mus musculus gene names (unchecked): Ago3, te, Tes, tm

Caption: Regulation of TEs in germline and soma under standard and stress conditions. (a) Stepwise model of transcriptional silencing guided by Piwi-interacting RNAs (piRNAs). In the germline of Drosophila the silencing of TEs is guided by specific, small RNAs organized in piRNA clusters enriched in TE sequences. At the core of the pathway is the piRNA-induced silencing complex (pi-RISC) that consists of a single-stranded piRNA bound to a Piwi family protein. Piwi (light green) can guide the transcriptional silencing of TEs through direct assembly of the complex at heterochromatin target sites. Drosophila harbors three Piwi-like proteins: Piwi, Aubergine (Aub, orange), and Argonaute 3 (Ago3, dark green), which, guided by piRNAs, silence TEs post-transcriptionally (in addition to transcriptional silencing referred to above) through homology-dependent cleavage. Anti-sense TE sequences are exported from the nucleus and processed into smaller fragments by Aub before being loaded into Ago3. The resulting piRNA–Ago3 complexes cleave newly antisense piRNA precursors from clusters loaded into Aub to produce anti-sense piRNAs, resulting in a “ping-pong” amplification cycle. Additionally, Aub–piRNA complexes can bind TE transcripts and repress their translation directly. (b) In the soma the repression of TEs is mediated predominantly by the small interfering RNA (siRNA) pathway. siRNA precursors form short hairpin structures before being processed and incorporated into the RNA-induced silencing complex (RISC). Once a siRNA binds to its target TE mRNA, it induces the cleavage of such an mRNA by RISC. Other silencing mechanisms involve chromatin remodeling. Several inhibitory marks, such as DNA methylation and histone methylation and deacetylation play an important role in repressing the mobilization of TEs. These epigenetic modifications may be passed on by dividing cells from one generation to the next. (c) When individuals are exposed to drastic environmental changes, they may experience stress-induced (re)activation of TEs. Epigenetic mechanisms like DNA methylation, histone modifications, expression of non-coding RNAs (ncRNAs) seem particularly relevant for this phenomenon. Additionally, environmental stress, such as heat shock, can induce de-repression of TEs by inducing the disruption of RISC through the action of the inducible Hsp70 chaperone, which targets the complex to the lysosome. The generalized reactivation of TEs can generate genome instability leading to higher risk of disease when occurring in somatic cells and to infertility when arising in germ cells. However, in the latter it brings about increased genetic variability also, which is key for an adaptive response to extreme environmental change.
